Menaquinone biosynthesis in Burkholderia lata (strain ATCC 17760 / DSM 23089 / LMG 22485 / NCIMB 9086 / R18194 / 383)

Class: Quinol/quinone metabolism

Sub-pathway: menaquinol from 1,4-dihydroxy-2-naphthoate
Step 2 of 2: Ubiquinone/menaquinone biosynthesis C-methyltransferase UbiE, gene ubiE (Bcep18194_A6059), UniProt Q39D13, EC 2.1.1.163, 2.1.1.201
  a 2-demethylmenaquinol + S-adenosyl-L-methionine = a menaquinol + S-adenosyl-L-homocysteine + H(+) [RHEA:42640]
  a 2-methoxy-6-(all-trans-polyprenyl)benzene-1,4-diol + S-adenosyl-L-methionine = a 5-methoxy-2-methyl-3-(all-trans-polyprenyl)benzene-1,4-diol + S-adenosyl-L-homocysteine + H(+) [RHEA:28286]
  Evidence for the pathway: by sequence model
